ptgs1 (ZFIN:ZDB-GENE-020530-1)
GO-CAM causal activity model. Organism: Danio rerio.

Annotated activities:
- ptgs1 acts causally upstream of or within vasculogenesis [PMID 15936346]
- ptgs1 acts causally upstream of or within cellular response to xenobiotic stimulus [PMID 17112475]
- ptgs1 acts causally upstream of or within exocrine pancreas development [PMID 24530296]
- ptgs1 acts causally upstream of or within kidney development [PMID 15936346]
- ptgs1 acts causally upstream of or within embryonic liver development [PMID 24530296]
- ptgs1 has peroxidase activity [PMID 17112475]
- ptgs1 has prostaglandin-endoperoxide synthase activity [PMID 15936346]